Type: chemical
Organism: Homo sapiens

Targets:
- [this chemical] down-regulates EGFR by chemical inhibition. Other, PMID 17178722
- [this chemical] down-regulates JAK2 by chemical inhibition. PMID 17178722

Regulator: erlotinib hydrochloride
Identifier: CHEBI:53509